MNXR168738: beta-1,4-mannooligosaccharide phosphorylase

Reaction: [(1->4)-beta-D-mannosyl](n-1) (MNXM1088797) + alpha-D-mannose 1-phosphate (MNXM1106057) = [(1->4)-beta-D-mannosyl](n) (MNXM1088798) + phosphate (MNXM9)
Not balanced or not checked.
EC numbers: 2.4.1.319 (beta-1,4-mannooligosaccharide phosphorylase)

The same reaction in each source database:
- Rhea 45772: [(1->4)-beta-D-mannosyl](n) + phosphate = [(1->4)-beta-D-mannosyl](n-1) + alpha-D-mannose 1-phosphate
